Pregabalin
Mus musculus, Comparative Toxicogenomics Database, MeSH D000069583

Pregabalin results in decreased expression of mRNA:
- Adra2a, Drd2 (PMID 22489711)

Pregabalin affects the expression of mRNA:
- Cnr1, Th (PMID 22017514)

Pregabalin binds to protein:
- Cacna2d1 (PMID 16460711)

Pregabalin results in increased expression of mRNA:
- Th (PMID 22489711)

Interactions in context:
- [APP protein mutant form co-treated with PSEN1 protein mutant form] results in decreased abundance of Pregabalin (PMID 39172838)
- PF-06840003 inhibits the reaction [[APP protein mutant form co-treated with PSEN1 protein mutant form] results in decreased abundance of Pregabalin] (PMID 39172838)
- CACNA2D1 affects the susceptibility to Pregabalin (PMID 24269977)
- CACNA2D1 gene mutant form results in decreased susceptibility to Pregabalin (PMID 24133248)
- CACNA2D1 protein affects the susceptibility to and affects the activity of Pregabalin (PMID 17088553)
- Pregabalin binds to and affects the activity of CACNA2D1 protein (PMID 24269977)
- STX1A affects the susceptibility to Pregabalin (PMID 24269977)

Effects on cell and tissue processes:
- Pregabalin affects behavior, in Brain (PMID 22489711)
- CACNA2D1 affects the reaction [Pregabalin affects evoked excitatory postsynaptic potential], in Spinal Cord Dorsal Horn, Neurons (PMID 24269977)
- Pregabalin affects evoked excitatory postsynaptic potential, in Spinal Cord Dorsal Horn, Neurons (PMID 24269977)
- CACNA2D1 affects the reaction [Pregabalin affects mini excitatory postsynaptic potential], in Spinal Cord Dorsal Horn, Neurons (PMID 24269977)
- Pregabalin affects mini excitatory postsynaptic potential, in Spinal Cord Dorsal Horn, Neurons (PMID 24269977)
- Pregabalin inhibits the reaction [2,5-dihydro-2,4,5-trimethylthiazoline results in increased positive regulation of behavioral fear response], in Brain (PMID 22849384)
- Pregabalin inhibits the reaction [Reserpine results in increased response to pain], in Foot (PMID 31926196)
- Pregabalin inhibits the reaction [Reserpine results in increased thigmotaxis], in Foot (PMID 31926196)
